Adenosylcobalamin biosynthesis in Alkaliphilus oremlandii (strain OhILAs) (Clostridium oremlandii (strain OhILAs))

Class: Cofactor biosynthesis

Member: Cobyric acid synthase, gene cobQ (Clos_0863), UniProt A8MET3
  Function: Catalyzes amidations at positions B, D, E, and G on adenosylcobyrinic A,C-diamide. NH(2) groups are provided by glutamine, and one molecule of ATP is hydrogenolyzed for each amidation.
  Evidence for the pathway: by sequence model

Sub-pathway: cob(II)yrinate a,c-diamide from sirohydrochlorin (anaerobic route)
Step 6 of 10: Cobalt-precorrin-5B C(1)-methyltransferase, gene cbiD (Clos_1016), UniProt A8MG25, EC 2.1.1.195
  Co-precorrin-5B + S-adenosyl-L-methionine = Co-precorrin-6A + S-adenosyl-L-homocysteine [RHEA:26285]
  Function: Catalyzes the methylation of C-1 in cobalt-precorrin-5B to form cobalt-precorrin-6A.
  Evidence for the pathway: by sequence model

Sub-pathway: adenosylcobalamin from cob(II)yrinate a,c-diamide
Step 7 of 7: Adenosylcobinamide-GDP ribazoletransferase, gene cobS (Clos_2209), UniProt A8MIW2, EC 2.7.8.26
  alpha-ribazole + adenosylcob(III)inamide-GDP = adenosylcob(III)alamin + GMP + H(+) [RHEA:16049]
  alpha-ribazole 5'-phosphate + adenosylcob(III)inamide-GDP = adenosylcob(III)alamin 5'-phosphate + GMP + H(+) [RHEA:23560]
  Cofactors: Mg(2+)
  Location: Cell membrane; Multi-pass membrane protein
  Evidence for the pathway: by sequence model
